KAT5: pathway-derived functional interactions
Reactome functional interaction network. Organism: Homo sapiens.

- KAT5 acts on [activation, catalysis] TP53.
- KAT5 acts on [activation, same complex, shared input] ATM.
- KAT5 acts on [catalysis, same complex, shared input] H3-4, H4C1.
- KAT5 acts on [catalysis, shared input] RPS27A, SUMO1, SUMO2, UBA52, UBB, UBC, UBE2I.
- KAT5 acts on [catalysis] EYA1, EYA2.
- KAT5 acts on and is acted on by [catalysis] EYA3.
- KAT5 acts on and is inhibited (-) by [activation, inhibition, same complex, shared input] MDM2.
- KAT5 acts on and is inhibited (-) by [activation, inhibition] HDAC1, RPL11.
- KAT5 is acted on by [activation] ATF2, CUL3.
- KAT5 is acted on by [catalysis, same complex, shared input] BLM, CHEK2, RMI1, RMI2, TOP3A.
- KAT5 is acted on by [catalysis] EME1, ERCC1, ERCC4, GEN1, MUS81, PPP5C, RNF4, RTEL1, SLX1A, SLX4, SPIDR.
- KAT5 is acted on by [expression control] ATF3, CTCF, E2F6, FOS, NFE2, RAD21, SMC3, USF1, USF2.
- KAT5 is functionally linked, without direction, to [expression control, inhibition, same complex, shared input] MAX.
- KAT5 is functionally linked, without direction, to [same complex, same reaction, shared input] FIGNL1, FIRRM.
- KAT5 is functionally linked, without direction, to [same complex, shared input] ABRAXAS1, ACTL6A, APBB1, APP, AR, ATR, ATRIP, BABAM1, BABAM2, BARD1, BRCA1, BRCA2, BRCC3, BRIP1, CARM1, CDK2, CHEK1, CLSPN, CTNNB1, DCLRE1C, DDX5, DNA2, ESR1, EXO1, FOXA1, GATA3, GTF2A1, GTF2A2, H2AX, HERC2, HUS1, KDM4A, KDM4B, LEF1, MAPK8, MDC1, MRE11, NBN, NSD2, PALB2, PAXIP1, PIAS4, PRMT1, RAD1, RAD17, RAD50, RAD51, RAD51AP1, RAD51B, RAD51C, RAD51D, RAD52, RAD9A, RAD9B, RBBP8, RFC2, RFC3, RFC4, RFC5, RHNO1, RIF1, RNF168, RNF8, RPA1, RPA2, RPA3, RUVBL1, RUVBL2, SEM1, TBP, TBX5, TCF7L2, TIMELESS, TIPIN, TOPBP1, TP53BP1, TP73, TRRAP, UBE2N, UBE2V2, UIMC1, WRN, XRCC2, XRCC3.
- KAT5 is functionally linked, without direction, to [same complex] ACTB, BRD8, DMAP1, EP400, EPC1, ING3, MEAF6, MORF4L1, MORF4L2, MRGBP, VPS72, YEATS4.
- KAT5 is functionally linked, without direction, to [same reaction] CREBBP, EP300.
- KAT5 is functionally linked, without direction, to [shared input] XRCC5, XRCC6.
- KAT5 is inhibited by (-) [inhibition, same complex, shared input] MYC.